Gaining Insights Into Metabolic Networks Using Chemometrics and Bioinformatics: Chronic Kidney Disease as a Clinical Model
Gaining Insights Into Metabolic Networks Using Chemometrics and Bioinformatics: Chronic Kidney Disease as a Clinical Model. Julien Boccard, et al. Front Mol Biosci. 2021;8:682559. PMC8163225, F5

Pink pathway: Tryptophan metabolism. Blue pathway: Nucleotide interconversion (purine and pyrimidine metabolism). Metabolites related to the first NetPCA component and the corresponding subnetwork are shown in bold.
